Targeting DNA Damage Repair and Immune Checkpoint Proteins for Optimizing the Treatment of Endometrial Cancer
Targeting DNA Damage Repair and Immune Checkpoint Proteins for Optimizing the Treatment of Endometrial Cancer. Xing Bian, et al. Pharmaceutics. 2023 Sep;15(9):2241. PMC10536053, F3

Non-homologous end joining repair mediates the repair of DNA double-strand breaks. DNA double-strand breaks can be repaired via c-NHEJ (left), A-NHEJ (middle), and single-strand annealing (SSA) (right). 53BP1 is a positive regulator of c-NHEJ, and the process usually requires 4-bp microhomology. A-NHEJ, also called microhomology-mediated end joining, requires 2–20 bp microhomology for break repair. PARP1 and Pol θ are important for A-NHEJ. Higher levels of resection can further promote SSA repair pathway, which requires >25 bp microhomology. BLM and EXO1 account for additional resections in SSA. Replication protein A binds and stabilizes ssDNA and promotes SSA. RAD52-mediated annealing of a homologous sequence is important for SSA. ERCC1/XPF cuts the remaining 3′ nonhomologous ssDNA prior to ligation by DNA LIG1.

Possible Homo sapiens genes, matched automatically to the figure's text: PAXX, XRCC4, LIG4, POLE, BLM, EXO1, DNA2, RAD52, ERCC1
